Variant: GABRB3 mutation
KEGG variant 2562v1, Homo sapiens
Type: Loss of function
Gene: GABRB3  gamma-aminobutyric acid receptor subunit beta-3 isoform 1 precursor

Variations:
* mutations; OmimVar: 137192

Networks:
* Neuroactive ligand signaling (nt06544)

Diseases:
* Early infantile epileptic encephalopathy (H00606)
* Childhood absence epilepsy (H02215)

References:
* Janve VS et al. Epileptic encephalopathy de novo GABRB mutations impair gamma-aminobutyric acid type A receptor function. Ann Neurol 79:806-825 (2016) doi:10.1002/ana.24631
* Feng Y et al. Genetic variations in GABA metabolism and epilepsy. Seizure 101:22-29 (2022) doi:10.1016/j.seizure.2022.07.007
